A KEGG ortholog group

Reactions catalysed:
  Geranylgeranyl diphosphate <=> Hydropyrene + Diphosphate (R12363)
  Geranylgeranyl diphosphate + H2O <=> Hydropyrenol + Diphosphate (R12364)
  Geranylgeranyl diphosphate <=> Isoelisabethatriene + Diphosphate (R12365)

Functional classification:
  KEGG Orthology (KO) > Not Included in Pathway or Brite > Unclassified: metabolism > Enzymes with EC numbers
  Enzymes > 4. Lyases > 4.2  Carbon-oxygen lyases > 4.2.3  Acting on phosphates > 4.2.3.201  hydropyrene synthase
  Enzymes > 4. Lyases > 4.2  Carbon-oxygen lyases > 4.2.3  Acting on phosphates > 4.2.3.202  hydropyrenol synthase
  Enzymes > 4. Lyases > 4.2  Carbon-oxygen lyases > 4.2.3  Acting on phosphates > 4.2.3.203  isoelisabethatriene synthase

This ortholog is hydropyrene/hydropyrenol/isoelisabethatriene synthase.
KEGG ortholog K23530
Symbol: hps
EC: 4.2.3.201, 4.2.3.202, 4.2.3.203

References:
  Rinkel J et al. Mechanisms of the Diterpene Cyclases beta-Pinacene Synthase from Dictyostelium discoideum and Hydropyrene Synthase from Streptomyces clavuligerus. Chemistry 23:10501-10505 (2017) doi:10.1002/chem.201702704
